Organism: Mus musculus
Assembly: Heterodimer

Components:
- Kif3c (Kinesin-like protein KIF3C, UniProt O35066), 1 copy
- Kif3a (Kinesin-like protein KIF3A, UniProt P28741), 1 copy

Evidence: biological system reconstruction evidence based on paralogy evidence used in manual assertion (ECO:0005546)
References: PMID 23750925

Complex: KIF3 complex variant AC
Complex Portal accession: CPX-3202
Also called: heterodimeric kinesin-2 motor complex KIF3; cytoplasmic motor protein complex KIF3

Cytoplasmic, kinesin-2 motor complex involved in tethering the chromosomes to the spindle pole and in chromosome movement. Microtubule-based anterograde translocator for membranous organelles. Exhibits plus end-directed microtubule sliding activity (in vitro). It is unclear if this dimer exists in vivo or whether it is always in complex with KAP3 (P70188).

Gene Ontology: chromosome movement towards spindle pole (GO:0051305); intraciliary anterograde transport (GO:0035720); plus-end-directed vesicle transport along microtubule (GO:0072383); kinesin complex (GO:0005871); plus-end-directed microtubule motor activity (GO:0008574); microtubule binding (GO:0008017); ATP binding (GO:0005524)